In silico analysis of empedopeptin biosynthetic gene cluster and flanking regions of Massilia sp
Integrated Omics Strategy Reveals Cyclic Lipopeptides Empedopeptins from Massilia sp. YMA4 and Their Biosynthetic Pathway. Shang-Tse Ho, et al. Mar Drugs. 2021 Apr;19(4):209. PMC8069584, F3

In silico analysis of empedopeptin biosynthetic gene cluster and flanking regions of Massilia sp. YMA4. The empedopeptin biosynthetic gene cluster was predicted by using antiSMASH5.1. Scale bar = 5 kb.
